Organism: Mus musculus
Source: PhosphoSitePlus kinase-substrate dataset
Notation: residue and position, then seven residues on each side, with modifiable residues in lower case

Substrates (1):
- App (amyloid beta precursor protein): Y757 SkMQQNGyENPTykF in APP_amyloid (in vivo)

Kinase: Ntrk1 (neurotrophic tyrosine kinase, receptor, type 1)
